A KEGG ortholog group

## Pathways
* Quorum sensing (map02024)

Name of this ortholog: mutacin IV
KEGG ortholog K20322
Symbol: nlmB

## References
* Qi F et al. The group I strain of Streptococcus mutans, UA140, produces both the lantibiotic mutacin I and a nonlantibiotic bacteriocin, mutacin IV. Appl Environ Microbiol 67:15-21 (2001) PMID:11133423
